A drug

Efficacy
* Antibacterial, Cell wall biosynthesis inhibitor

Class
* Antibacterial
* DG01580  Glycopeptide antibiotic

The drug described above: Actaplanin (USAN/INN)
KEGG drug D02782

Classification
* Drug groups > Antibacterial > DG01580  Glycopeptide antibiotic
* Antimicrobials > Antibacterials > Cell wall biosynthesis inhibitor, other > Glycopeptide

Comment
* Glycopeptide
* Growth stimulant (veterinary)

Cross-references
* CAS: 37305-75-2
* PubChem: 17396940
